EC 2.4.1.271: crocetin glucosyltransferase (BRENDA)
Reaction: UDP-alpha-D-glucose + beta-D-gentiobiosyl crocetin = UDP + beta-D-gentiobiosyl beta-D-glucosyl crocetin
Class: Transferases > Glycosyltransferases > Hexosyltransferases
Synonyms: crocetin glucosyltransferase, crocetin glucosyltransferase 2, crocetin GTase, GLT2, GTASE1, UDP-glucose-crocetin 8,8'-glucosyltransferase, UDPGlc:crocetin 8,8'-glucosyltransferase, UGTCs2, uridine-5'-diphosphoglucose-crocetin 8,8'-glucosyltransferase
MetaCyc pathways: crocetin esters biosynthesis

Protein:
- Crocus sativus, Carthamus tinctorius, Crocus angustifolius, Crocus chrysanthus, Crocus korolkowii, Crocus olivieri, Crocus sieberi, Crocus vitellinus [Cote 2001, Cote 2000, Moraga 2004, Yang 2005, Paredi 2016, Rubio Moraga 2013]
- GLT2 (Q6X1C0); Crocus sativus, Gardenia jasminoides [Paredi 2016]

Natural substrates and products:
- UDP-alpha-D-glucose + beta-D-gentiobiosyl crocetin -> UDP + beta-D-gentiobiosyl beta-D-glucosyl crocetin; Carthamus tinctorius, Gardenia jasminoides, Crocus sativus [Paredi 2016]
- UDP-glucose + beta-D-gentiobiosyl crocetin -> UDP + beta-D-gentiobiosyl beta-D-glucosyl crocetin; Crocus sativus [Moraga 2004]
- UDP-glucose + beta-D-glucosyl crocetin -> UDP + bis(beta-D-glucosyl) crocetin; Crocus sativus [Moraga 2004]
- UDP-glucose + crocetin -> UDP + beta-D-glucosyl crocetin; Crocus sativus [Moraga 2004]
- UDP-glucose + crocetin -> UDP + beta-D-glucosyl crocetin (the enzyme participates in the biosynthesis of crocin); Crocus sativus [Cote 2000]

Substrates and products:
- the enzyme does not add other glucose units to the glucosyl-esters to form crocetin gentiobiosyl-esters; Crocus sativus [Cote 2001]
- UDP-glucose + beta-D-gentiobiosyl crocetin -> UDP + beta-D-gentiobiosyl beta-D-glucosyl crocetin; Crocus sativus [Cote 2001]
- UDP-glucose + beta-D-glucosyl crocetin -> UDP + bis(beta-D-glucosyl) crocetin; Crocus sativus [Cote 2001]
- UDP-glucose + crocetin -> UDP + beta-D-glucosyl crocetin; Crocus sativus [Cote 2000]
- UDP-glucose + crocetin -> UDP + beta-D-glucosyl crocetin (the enzyme is specific for crocetin); Crocus sativus [Cote 2001]

Inhibitors (-):
- 2-mercaptoethanol (10 mM, 69% inhibition); Crocus sativus [Cote 2000]

KM:
- 0.17 mM for crocetin (pH 7.1, 40°C); Crocus sativus [Cote 2000]
- 0.72 mM for UDP-glucose (pH 7.1, 40°C); Crocus sativus [Cote 2000]

Specific activity:
- 10.8 µmol/min/mg (pH 7.1, 40°C); Crocus sativus [Cote 2001]
- 3.6 µmol/min/mg (pH 7.1, 40°C); Crocus sativus [Cote 2000]

Function:
- physiological function (the enzyme is involved in the biosynthesis of crocetin monoglucosyl- and diglucosyl-esters. Glycosylation of crocetin into crocin involves more than one glucosyltransferase. GTASE1 catalyzes the glucose transfer on both carboxylic ends of crocetin and GTASE2 catalyzes the formation of glucosidic bonds with formation of gentiobiosyl esters); Crocus sativus [Cote 2001]
- physiological function (the enzyme participates in the biosynthesis of crocin); Crocus sativus [Cote 2000]
- physiological function (two glucosyltransferases might be involved in the formation of crocetin glucosyl- and gentiobiosyl-esters. GTase1 formed an ester bond between crocetin carboxyl groups and glucose moieties while GTase2 catalyzed the formation of glucosidic bonds with glucosyl ester groups at both ends of the molecule); Crocus sativus [Yang 2005]

Expression:
- treatment with jasmonic acid or salicylic acid, drough, wounding and dehydration fail to affect the expression levels of UGTCs2; Crocus sativus [Moraga 2004]
- down-regulated (GTase1 activity is higher during the first four days of crocin glucosides biosynthesis, but decreases after four days); Crocus sativus [Yang 2005]
- up-regulated (GTase1 activity is higher during the first four days of crocin glucosides biosynthesis, but decreases after four days); Crocus sativus [Yang 2005]

Source tissue:
- cell suspension culture; Crocus sativus [Cote 2001, Cote 2000, Yang 2005]
- flower; Carthamus tinctorius, Crocus sativus [Paredi 2016]
- fruit; Gardenia jasminoides [Paredi 2016]
- stigma; Crocus sativus, Crocus vitellinus, Crocus sieberi, Crocus angustifolius, Crocus chrysanthus, Crocus olivieri, Crocus korolkowii [Cote 2001, Paredi 2016, Rubio Moraga 2013]
- stigma (UGTCs2 is mainly expressed in fully developed stigmas); Crocus sativus [Moraga 2004]
- style; Crocus sativus [Paredi 2016]
- tepal; Crocus sativus, Crocus vitellinus, Crocus sieberi, Crocus angustifolius, Crocus chrysanthus, Crocus olivieri, Crocus korolkowii [Rubio Moraga 2013]

Subunits:
- x * 49400, SDS-PAGE; Carthamus tinctorius, Gardenia jasminoides, Crocus sativus [Paredi 2016]
- x * 50700, calculated from sequence; Crocus sativus [Moraga 2004]
- dimer (2 * 26000, SDS-PAGE); Crocus sativus [Cote 2001, Cote 2000]

Molecular weight:
- 26000 Da (2 * 26000, SDS-PAGE); Crocus sativus [Cote 2001, Cote 2000]
- 47000 Da (gel filtration); Crocus sativus [Cote 2000]
- 49000-55000 Da (gel filtrration); Crocus sativus [Cote 2001]
- 49400 Da (x * 49400, SDS-PAGE); Carthamus tinctorius, Gardenia jasminoides, Crocus sativus [Paredi 2016]
- 50700 Da (x * 50700, calculated from sequence); Crocus sativus [Moraga 2004]

pH optimum:
- 7 (assay at); Crocus sativus [Moraga 2004]
- 7.1 (assay at); Crocus sativus [Cote 2001, Cote 2000]
- 7.4 (assay at); Crocus sativus [Yang 2005]

Temperature optimum:
- 30 °C (assay at); Crocus sativus [Moraga 2004]
- 40 °C; Crocus sativus [Cote 2000]
- 40 °C (asay at); Crocus sativus [Cote 2001]
- 40 °C (assay at); Crocus sativus [Yang 2005]

Temperature range:
- 35-45 °C (35°C: about 75% of maximal activity, 45°C: about 85% of maximal activity); Crocus sativus [Cote 2000]

pI:
- the most purified preparation shows isoforms between pH 4.4 and 4.8 when resolved by isoelectric focusing; Crocus sativus [Cote 2000]
- 4.4-4.6 (the 300fold purified extract is subjected to isoelectric focusing and gives three active GTASE1 bands at pH 4.4, 4.5, and 4.6); Crocus sativus [Cote 2001]

Cloning:
- expression as His-tag fusion protein in Escherichia coli; Crocus sativus [Moraga 2004]

Purification:
- purified 125fold trough a multi-step process of acetone fractionation, anion-exchange, and gel filtration chromatography; Crocus sativus [Cote 2000]

Names used:
- crocetin glucosyltransferase; Crocus sativus, Crocus vitellinus, Crocus sieberi, Crocus angustifolius, Crocus chrysanthus, Crocus olivieri, Crocus korolkowii [Rubio Moraga 2013]
- crocetin glucosyltransferase 2; Carthamus tinctorius, Gardenia jasminoides, Crocus sativus [Paredi 2016]
- crocetin GTase; Crocus sativus [Cote 2000, Moraga 2004]
- GLT2; Carthamus tinctorius, Gardenia jasminoides, Crocus sativus [Paredi 2016]
- GTASE1; Crocus sativus [Cote 2001, Yang 2005]
- UDP-glucose-crocetin 8,8'-glucosyltransferase; Crocus sativus [Cote 2000]
- UDPGlc:crocetin 8,8'-glucosyltransferase; Crocus sativus [Cote 2001]
- UGTCs2; Crocus sativus [Moraga 2004]
- uridine-5'-diphosphoglucose-crocetin 8,8'-glucosyltransferase; Crocus sativus [Cote 2000]

References:
[Cote 2001] Cote, F.; Cormier, F.; Dufresne, C.; Willemot, C. A highly specific glucosyltransferase is involved in the synthesis of crocetin glucosylesters in Crocus sativus cultured cells (2001), J. Plant Physiol., 158, 553-560.
[Cote 2000] Cote, F.; Cormier, F.; Dufresne, C.; Willemot, C. Properties of a glucosyltransferase involved in crocin synthesis (2000), Plant Sci., 153, 55-63.
[Moraga 2004] Moraga, A.R.; Nohales, P.F.; Perez, J.A.; Gomez-Gomez, L. Glucosylation of the saffron apocarotenoid crocetin by a glucosyltransferase isolated from Crocus sativus stigmas (2004), Planta, 219, 955-966.
[Yang 2005] Yang, B.; Guo, Z.; Liu, R. Crocin synthesis mechanism in Crocus sativus (2005), Tsinghua Sci. Technol., 10, 567-572.
[Paredi 2016] Paredi, G.; Raboni, S.; Marchesani, F.; Ordoudi, S.A.; Tsimidou, M.Z.; Mozzarelli, A. Insight of saffron proteome by gel-electrophoresis (2016), Molecules, 21, 167.
[Rubio Moraga 2013] Rubio Moraga, A.; Ahrazem, O.; Rambla, J.L.; Granell, A.; Gomez Gomez, L. Crocins with high levels of sugar conjugation contribute to the yellow colours of early-spring flowering crocus tepals (2013), PLoS ONE, 8, e71946.